# Transferred to 3.4.24.20
EC 3.4.99.30
Class: Hydrolases > Acting on peptide bonds (peptidases) > Endopeptidases of unknown catalytic mechanism (sub-subclass is currently empty)

[Comment]
Transferred entry: Myxobacter AL-1 proteinase II. Now EC 3.4.24.20, peptidyl-Lys metalloendopeptidase

[History]
EC 3.4.99.30 created 1978, deleted 1992
